Curated chemical-gene interactions, Comparative Toxicogenomics Database
Organism: organism not stated

Interactions in context:
- AGT protein results in increased chemical synthesis of the compound (PMID 1903932)

Compound: phosphatidylethanol (MeSH C051521)
